ModelSEED biochemistry: compounds

20-hydroxy-(5Z,8Z,11Z,14Z,17Z)-eicosapentaenoate (cpd40780): formula C20H29O3, charge -1; SMILES O=C([O-])CCC/C=C\C/C=C\C/C=C\C/C=C\C/C=C\CCO; InChIKey PPMOWWAALQWWLJ-NUKMUHRASA-M; synonyms (5Z,8Z,11Z,14Z,17Z)-20-hydroxyeicosapentaenoate; (5Z,8Z,11Z,14Z,17Z)-20-hydroxyicosa-5,8,11,14,17-pentaenoate; (5Z,8Z,11Z,14Z,17Z)-20-hydroxyicosapentaenoate; 20-HEPE; 20-OH-C20:5(omega-3) (1-); 20-hydroxy-(5Z,8Z,11Z,14Z,17Z)-icosapentaenoate; MetaCyc CPD-24674; ChEBI 76639; reaction: O2 + Eicosapentaenoic acid + reduced [NADPH--hemoprotein reductase] <=> H2O + H+ + 20-hydroxy-(5Z,8Z,11Z,14Z,17Z)-eicosapentaenoate + oxidized [NADPH--hemoprotein reductase] (rxn51065)
2-hydroxyoctadecanoate (cpd40783): formula C18H35O3, charge -1; SMILES CCCCCCCCCCCCCCCCC(O)C(=O)[O-]; InChIKey KIHBGTRZFAVZRV-UHFFFAOYSA-M; synonyms 2-OH-C18:0(1-); 2-hydroxystearate; alpha-hydroxyoctadecanoate; alpha-hydroxystearate; ChEBI 76724; reaction: O2 + 2-hydroxyoctadecanoate => H2O2 + 2-Oxostearate (rxn56633)
A47934 (cpd40786): formula C58H43Cl3N7O21S, charge -1; SMILES [NH3+][C@H]1C(=O)N[C@H]2Cc3ccc(c(Cl)c3)Oc3cc4cc(c3O)Oc3ccc(cc3Cl)[C@@H](O)[C@@H]3NC(=O)[C@H](NC(=O)[C@@H]4NC(=O)[C@@H](NC2=O)c2cc(O)cc(c2)Oc2cc1ccc2OS(=O)(=O)[O-])c1cc(Cl)c(O)c(c1)-c1c(O)cc(O)cc1[C@H](C(=O)[O-])NC3=O; InChIKey HRGFAEUWEMDRRZ-RIZHWKQXSA-M; ChEBI 76892; reaction: Adenosine 3-5-bisphosphate + A47934 => 3-phosphoadenylylsulfate + desulfo-A47934 (rxn51128)
desulfo-A47934 (cpd40787): formula C58H43Cl3N7O18, charge -1; SMILES N[C@H]1C(=O)N[C@H]2Cc3ccc(c(Cl)c3)Oc3cc4cc(c3O)Oc3ccc(cc3Cl)[C@@H](O)[C@@H]3NC(=O)[C@H](NC(=O)[C@@H]4NC(=O)[C@@H](NC2=O)c2cc(O)cc(c2)Oc2cc1ccc2O)c1cc(Cl)c(O)c(c1)-c1c(O)cc(O)cc1[C@H](C(=O)[O-])NC3=O; InChIKey KJTFTWQSEBLIPM-RIZHWKQXSA-M; synonyms 7-demethyl-64-O-demethyl-19-deoxy-22,31,45-trichlororistomycin A aglycone; ChEBI 76894; reaction: Adenosine 3-5-bisphosphate + A47934 => 3-phosphoadenylylsulfate + desulfo-A47934 (rxn51128)
2,3-dioctanoyl-sn-glycerol (cpd40788): formula C19H36O5, charge 0; SMILES CCCCCCCC(=O)OC[C@@H](CO)OC(=O)CCCCCCC; InChIKey ZQBULZYTDGUSSK-QGZVFWFLSA-N; synonyms (2R)-3-hydroxypropane-1,2-diyl dioctanoate; 2,3-dicapryloyl-sn-glycerol; 2,3-dioctanoylglycerol; DG(0:0/8:0/8:0); sn-2,3-dicaprilin; sn-2,3-dicapryloylglycerol; sn-2,3-dioctanoin; sn-2,3-dioctanoylglycerol; ChEBI 76982; reaction: H2O + Tricaprilin => H+ + octanoate + 2,3-dioctanoyl-sn-glycerol (rxn51106)
1-(9Z-octadecenoyl)-2-dodecanoyl-sn-glycero-3-phospho-(1'-sn-glycerol) (cpd40789): formula C36H68O10P, charge -1; SMILES CCCCCCCC/C=C\CCCCCCCC(=O)OC[C@H](COP(=O)([O-])OC[C@@H](O)CO)OC(=O)CCCCCCCCCCC; InChIKey NJBICDZLLUNWQC-WYRVCTHCSA-M; synonyms (2S)-2,3-dihydroxypropyl (2R)-2-(dodecanoyloxy)-3-[(9Z)-octadec-9-enoyloxy]propyl phosphate; 1-(9Z)-octadecenoyl-2-dodecanoyl-sn-glycero-3-phospho-(1'-sn-glycerol)(1-); 1-(9Z)-octadecenoyl-2-dodecanoyl-sn-phosphatidylglycerol(1-); ChEBI 77000; reaction: Lauroyl-CoA + 1-(9Z-octadecenoyl)-sn-glycero-3-phospho-(1'-sn-glycerol) <=> CoA + 1-(9Z-octadecenoyl)-2-dodecanoyl-sn-glycero-3-phospho-(1'-sn-glycerol) (rxn51112)
1-hexadecanoyl-2-dodecanoyl-sn-glycero-3-phospho-(1'-sn-glycerol) (cpd40790): formula C34H66O10P, charge -1; SMILES CCCCCCCCCCCCCCCC(=O)OC[C@H](COP(=O)([O-])OC[C@@H](O)CO)OC(=O)CCCCCCCCCCC; InChIKey JEFIPDXUAUIVAD-AJQTZOPKSA-M; synonyms (2S)-2,3-dihydroxypropyl (2R)-2-(dodecanoyloxy)-3-(hexadecanoyloxy)propyl phosphate; 1-hexadecanoyl-2-dodecanoyl-sn-glycero-3-phospho-(1'-sn-glycerol)(1-); 1-palmitoyl-2-lauroyl-sn-phosphatidylglycerol(1-); ChEBI 77001; reaction: Lauroyl-CoA + 1-acyl-sn-glycero-3-phosphoglycerol (n-C16:0) <=> CoA + 1-hexadecanoyl-2-dodecanoyl-sn-glycero-3-phospho-(1'-sn-glycerol) (rxn51113)
14-hydroxytetradecanoate (cpd40791): formula C14H27O3, charge -1; SMILES O=C([O-])CCCCCCCCCCCCCO; InChIKey JOSXCARTDOQGLV-UHFFFAOYSA-M; synonyms 14-OH-C14:0(1-); omega-hydroxymyristate; omega-hydroxytetradecanoate; ChEBI 77033; reaction: O2 + Myristic acid + reduced [NADPH--hemoprotein reductase] <=> H2O + H+ + 14-hydroxytetradecanoate + oxidized [NADPH--hemoprotein reductase] (rxn51122)
4,8-dimethylnonanoate (cpd40796): formula C11H21O2, charge -1; SMILES CC(C)CCCC(C)CCC(=O)[O-]; InChIKey VZPIUNDOWLDCTC-UHFFFAOYSA-M; ChEBI 77063; reaction: H2O + 4,8-dimethylnonanoyl-CoA => CoA + H+ + 4,8-dimethylnonanoate (rxn51127)
10-carboxy-13-deoxydaunorubicin (cpd40798): formula C28H31NO11, charge 0; SMILES CC[C@@]1(O)C[C@H](O[C@H]2C[C@H]([NH3+])[C@H](O)[C@H](C)O2)C2=C(C(=O)c3c(c(O)c4c(OC)cccc4c3O)C2=O)[C@H]1C(=O)[O-]; InChIKey RGCZVVLTSRURAA-QWWLYEKJSA-N; synonyms (1R,2R,4S)-4-[(3-azaniumyl-2,3,6-trideoxy-alpha-L-lyxo-hexopyranosyl)oxy]-2-ethyl-2,5,12-trihydroxy-7-methoxy-6,11-dioxo-1,2,3,4,6,11-hexahydrotetracene-1-carboxylate; ChEBI 77076; reaction: H+ + Methanol + 10-carboxy-13-deoxydaunorubicin => H2O + 4-O-methylrhodomycin D (rxn51132)
O-hexadecanedioyl-L-carnitine (cpd40803): formula C23H42NO6, charge -1; SMILES C[N+](C)(C)C[C@@H](CC(=O)[O-])OC(=O)CCCCCCCCCCCCCCC(=O)[O-]; InChIKey UNHCPLSWMNPZTD-HXUWFJFHSA-M; synonyms 16-{[(2R)-1-carboxylato-3-(trimethylazaniumyl)propan-2-yl]oxy}-16-oxohexadecanoate; O-DC16:0-L-carnitine(1-); ChEBI 77087; reaction: Carnitine + 16-carboxy-hexadecanoyl-CoA <=> CoA + O-hexadecanedioyl-L-carnitine (rxn51139)
1-eicosanoyl-2-(5Z,8Z,11Z,14Z)-eicosatetraenoyl-sn-glycerol (cpd40805): formula C43H76O5, charge 0; SMILES CCCCC/C=C\C/C=C\C/C=C\C/C=C\CCCC(=O)O[C@@H](CO)COC(=O)CCCCCCCCCCCCCCCCCCC; InChIKey OUGXERRDRINUQU-AICYSBPGSA-N; synonyms (2S)-1-hydroxy-3-(icosanoyloxy)propan-2-yl (5Z,8Z,11Z,14Z)-icosa-5,8,11,14-tetraenoate; 1,2-DG 20:0/20:4(omega-6); 1-arachidoyl-2-arachidonoyl-sn-glycerol; 1-eicosanoyl-2-(5Z,8Z,11Z,14Z-eicosatetraenoyl)-sn-glycerol; 1-icosanoyl-2-(5Z,8Z,11Z,14Z)-icosatetraenoyl-sn-glycerol; DAG(20:0/20:4); DAG(20:0/20:4n6); DAG(20:0/20:4omega6); ChEBI 77093; reaction: ATP + 1-eicosanoyl-2-(5Z,8Z,11Z,14Z)-eicosatetraenoyl-sn-glycerol <=> ADP + H+ + 1-eicosanoyl-2-(5Z,8Z,11Z,14Z)-eicosatetraenoyl-sn-glycero-3-phosphate (rxn51149)
1-eicosanoyl-2-(5Z,8Z,11Z,14Z)-eicosatetraenoyl-sn-glycero-3-phosphate (cpd40806): formula C43H75O8P, charge -2; SMILES CCCCC/C=C\C/C=C\C/C=C\C/C=C\CCCC(=O)O[C@H](COC(=O)CCCCCCCCCCCCCCCCCCC)COP(=O)([O-])[O-]; InChIKey BUASSZKGBZNMSS-GCHPDOOSSA-L; synonyms (2R)-3-(icosanoyloxy)-2-[(5Z,8Z,11Z,14Z)-icosa-5,8,11,14-tetraenoyloxy]propyl phosphate; 1-arachidoyl-2-arachidonoyl-sn-glycero-3-phosphate(2-); 1-icosanoyl-2-(5Z,8Z,11Z,14Z)-icosatetraenoyl-sn-glycero-3-phosphate(2-); PA 20:0/20:4(omega-6)(2-); ChEBI 77094; reaction: ATP + 1-eicosanoyl-2-(5Z,8Z,11Z,14Z)-eicosatetraenoyl-sn-glycerol <=> ADP + H+ + 1-eicosanoyl-2-(5Z,8Z,11Z,14Z)-eicosatetraenoyl-sn-glycero-3-phosphate (rxn51149)
1-octadecanoyl-2-(5Z,8Z,11Z,14Z)-eicosatetraenoyl-sn-glycero-3-phospho-1D-myo-inositol 4-phosphate (cpd40815): formula C47H81O16P2, charge -3; SMILES CCCCC/C=C\C/C=C\C/C=C\C/C=C\CCCC(=O)O[C@H](COC(=O)CCCCCCCCCCCCCCCCC)COP(=O)([O-])O[C@H]1[C@H](O)[C@@H](O)[C@H](OP(=O)([O-])[O-])[C@@H](O)[C@H]1O; InChIKey ROKMWIUSHIHOGI-BWTMTLBLSA-K; synonyms (2R)-2-[(5Z,8Z,11Z,14Z)-icosa-5,8,11,14-tetraenoyloxy]-3-(octadecanoyloxy)propyl (1R,2R,3R,4R,5S,6R)-2,3,5,6-tetrahydroxy-4-(phosphonatooxy)cyclohexyl phosphate; 1-octadecanoyl-2-(5Z,8Z,11Z,14Z)-icosatetraenoyl-sn-glycero-3-phospho-1D-myo-inositol 4-phosphate(3-); 1-stearoyl-2-arachidonoyl-phosphatidylinositol 4-phosphate(3-); ChEBI 77136; reaction: ATP + 1-octadecanoyl-2-(5Z,8Z,11Z,14Z)-eicosatetraenoyl-sn-glycero-3-phospho-1D-myo-inositol 4-phosphate <=> ADP + H+ + 1-octadecanoyl-2-(5Z,8Z,11Z,14Z)-eicosatetraenoyl-sn-glycero-3-phospho-1D-myo-inositol 4,5-bisphosphate (rxn51157)
1-octadecanoyl-2-(9Z)-octadecenoyl-sn-glycero-3-phospho-1D-myo-inositol 4-phosphate (cpd40817): formula C45H83O16P2, charge -3; SMILES CCCCCCCC/C=C\CCCCCCCC(=O)O[C@H](COC(=O)CCCCCCCCCCCCCCCCC)COP(=O)([O-])O[C@H]1[C@H](O)[C@@H](O)[C@H](OP(=O)([O-])[O-])[C@@H](O)[C@H]1O; InChIKey HGTWQOJDTOGJCZ-OWWMKGAESA-K; synonyms (2R)-3-(octadecanoyloxy)-2-[(9Z)-octadec-9-enoyloxy]propyl (1R,2R,3R,4R,5S,6R)-2,3,5,6-tetrahydroxy-4-(phosphonatooxy)cyclohexyl phosphate; 1-octadecanoyl-2-(9Z)-octadecenoyl-sn-glycero-3-phospho-1D-myo-inositol 4-phosphate(3-); 1-stearoyl-2-oleoyl-phosphatidylinositol 4-phosphate(3-); 18:0/18:1(omega-9) PtdIns 4P (3-); ChEBI 77139; reaction: ATP + 1-octadecanoyl-2-(9Z)-octadecenoyl-sn-glycero-3-phospho-1D-myo-inositol 4-phosphate <=> ADP + H+ + 1-octadecanoyl-2-(9Z)-octadecenoyl-sn-glycero-3-phospho-1D-myo-inositol 4,5-bisphosphate (rxn51158)
1-octadecanoyl-2-(9Z)-octadecenoyl-sn-glycero-3-phospho-1D-myo-inositol 4,5-bisphosphate (cpd40818): formula C45H82O19P3, charge -5; SMILES CCCCCCCC/C=C\CCCCCCCC(=O)O[C@H](COC(=O)CCCCCCCCCCCCCCCCC)COP(=O)([O-])O[C@@H]1[C@H](O)[C@H](O)[C@@H](OP(=O)([O-])[O-])[C@H](OP(=O)([O-])[O-])[C@H]1O; InChIKey BWAQTKMFCCUVOJ-MDCBNCSGSA-I; synonyms (2R)-3-(octadecanoyloxy)-2-[(9Z)-octadec-9-enoyloxy]propyl (1R,2R,3S,4R,5R,6S)-2,3,6-trihydroxy-4,5-bis(phosphonatooxy)cyclohexyl phosphate; 1-octadecanoyl-2-(9Z)-octadecenoyl-sn-glycero-3-phospho-1D-myo-inositol 4,5-biphosphate(5-); 1-stearoyl-2-oleoyl-phosphatidylinositol 4,5-biphosphate(5-); 18:0/18:2(omega-9) PtdIns 4,5P2(5-); ChEBI 77140; reaction: ATP + 1-octadecanoyl-2-(9Z)-octadecenoyl-sn-glycero-3-phospho-1D-myo-inositol 4-phosphate <=> ADP + H+ + 1-octadecanoyl-2-(9Z)-octadecenoyl-sn-glycero-3-phospho-1D-myo-inositol 4,5-bisphosphate (rxn51158)
(20S)-ginsenoside Re (cpd40822): formula C48H82O18, charge 0; SMILES CC(C)=CCCC(C)(O[C@@H]1O[C@H](CO)[C@@H](O)[C@H](O)[C@H]1O)[C@H]1CC[C@]2(C)[C@@H]1[C@H](O)C[C@@H]1[C@@]3(C)CC[C@H](O)C(C)(C)[C@@H]3[C@@H](O[C@@H]3O[C@H](CO)[C@@H](O)[C@H](O)[C@H]3O[C@@H]3O[C@@H](C)[C@H](O)[C@@H](O)[C@H]3O)C[C@]12C; InChIKey PWAOOJDMFUQOKB-WCZZMFLVSA-N; synonyms (3beta,6alpha,12beta)-20-(beta-D-glucopyranosyloxy)-3,12-dihydroxydammar-24-en-6-yl 2-O-(6-deoxy-alpha-L-mannopyranosyl)-beta-D-glucopyranoside; (3beta,6alpha,12beta)-20-(beta-D-glucopyranosyloxy)-3,12-dihydroxydammar-24-en-6-yl 2-O-(alpha-L-rhamnopyranosyl)-beta-D-glucopyranoside; Chikusetsusaponin IVc; Ginsenoside B2; NSC 308877; Panaxoside RE; ChEBI 77148; reaction: H2O + (20S)-ginsenoside Re <=> L-Rhamnose + Sanchinoside C1 (rxn51244)
(20S)-ginsenoside R1 (cpd40823): formula C47H80O18, charge 0; SMILES CC(C)=CCCC(C)(O[C@@H]1O[C@H](CO)[C@@H](O)[C@H](O)[C@H]1O)[C@H]1CC[C@]2(C)[C@@H]1[C@H](O)C[C@@H]1[C@@]3(C)CC[C@H](O)C(C)(C)[C@@H]3[C@@H](O[C@@H]3O[C@H](CO)[C@@H](O)[C@H](O)[C@H]3O[C@@H]3OC[C@@H](O)[C@H](O)[C@H]3O)C[C@]12C; InChIKey LLPWNQMSUYAGQI-OOSPGMBYSA-N; synonyms (3beta,6alpha,12beta)-20-(beta-D-glucopyranosyloxy)-3,12-dihydroxydammar-24-en-6-yl 2-O-beta-D-xylopyranosyl-beta-D-glucopyranoside; ChEBI 77149; reaction: H2O + (20S)-ginsenoside R1 <=> Xylose + Sanchinoside C1 (rxn51245)
1-octadecanoyl-2-(9Z,12Z)-octadecadienoyl-sn-glycero-3-phospho-1D-myo-inositol 5-phosphate (cpd40825): formula C45H81O16P2, charge -3; SMILES CCCCC/C=C\C/C=C\CCCCCCCC(=O)O[C@H](COC(=O)CCCCCCCCCCCCCCCCC)COP(=O)([O-])O[C@H]1[C@H](O)[C@@H](OP(=O)([O-])[O-])[C@H](O)[C@@H](O)[C@H]1O; InChIKey OUZMDNVZLWWNFQ-JSYSIXJVSA-K; synonyms (2R)-2-[(9Z,12Z)-octadeca-9,12-dienoyloxy]-3-(octadecanoyloxy)propyl (1R,2R,3R,4R,5S,6R)-2,3,4,6-tetrahydroxy-5-(phosphonatooxy)cyclohexyl phosphate; 1-octadecanoyl-2-(9Z,12Z)-octadecadienoyl-sn-glycero-3-phospho-1D-myo-inositol 5-phosphate(3-); 1-stearoyl-2-linoleoyl-phosphatidylinositol 5-phosphate(3-); 18:0/18:2(omega-6) PtdIns 5P(3-); PI 5P 18:0/18:2(omega-6) (3-); ChEBI 77159; reaction: ATP + 1-18:0-2-18:2-phosphatidylinositol <=> ADP + H+ + 1-octadecanoyl-2-(9Z,12Z)-octadecadienoyl-sn-glycero-3-phospho-1D-myo-inositol 5-phosphate (rxn51162)